Delta-carotene biosynthesis: steps and enzymes across species

Class: Carotenoid biosynthesis. Curated in 3 organisms.

Members:
- Lycopene epsilon cyclase, chloroplastic (EC 5.5.1.18), 3 proteins: a carotenoid psi-end derivative = a carotenoid epsilon-end derivative
